Organism: Homo sapiens
Source: DisGeNet, disease

Members (5):
1. CYP27B1, IL1A, IL1B, IL6, TNF

Category: Polymyositis, Idiopathic